Equation: an alpha-Kdo-(2->4)-alpha-Kdo-(2->6)-lipid IVA + CMP-3-deoxy-beta-D-manno-octulosonate = an alpha-Kdo-(2->4)-alpha-Kdo-(2->4)-alpha-Kdo-(2->6)-lipid IVA + CMP + H(+)
Left side:
- an alpha-Kdo-(2->4)-alpha-Kdo-(2->6)-lipid IVA [a (Kdo)2-lipid IVA(6−)]: CHEBI:176429; formula C40H56N2O37P2R4, charge -6; SMILES *[C@@H](O)CC(=O)N[C@H]1[C@H](OC[C@H]2O[C@H](OP(=O)([O-])[O-])[C@H](NC(=O)C[C@@H](*)O)[C@@H](OC(=O)C[C@@H](*)O)[C@@H]2O)O[C@H](CO[C@]2(C(=O)[O-])C[C@@H](O[C@]3(C(=O)[O-])C[C@@H](O)[C@@H](O)[C@@H]([C@H](O)CO)O3)[C@@H](O)[C@@H]([C@H](O)CO)O2)[C@@H](OP(=O)([O-])[O-])[C@@H]1OC(=O)C[C@@H](*)O
- CMP-3-deoxy-beta-D-manno-octulosonate [CMP-3-deoxy-β-D-manno-octulosonate(2−)]: CHEBI:85987; formula C17H24N3O15P, charge -2; SMILES Nc1ccn([C@@H]2O[C@H](COP(=O)([O-])O[C@@]3(C(=O)[O-])C[C@@H](O)[C@@H](O)[C@@H]([C@H](O)CO)O3)[C@@H](O)[C@H]2O)c(=O)n1
Right side:
- an alpha-Kdo-(2->4)-alpha-Kdo-(2->4)-alpha-Kdo-(2->6)-lipid IVA [an α-Kdo-(2→4)-α-Kdo-(2→4)-α-Kdo-(2→6)-lipid IVA(7−)]: CHEBI:193025; formula C48H67N2O44P2R4, charge -7; SMILES *[C@@H](O)CC(=O)N[C@H]1[C@H](OC[C@H]2O[C@H](OP(=O)([O-])[O-])[C@H](NC(=O)C[C@@H](*)O)[C@@H](OC(=O)C[C@@H](*)O)[C@@H]2O)O[C@H](CO[C@]2(C(=O)[O-])C[C@@H](O[C@]3(C(=O)[O-])C[C@@H](O[C@]4(C(=O)[O-])C[C@@H](O)[C@@H](O)[C@@H]([C@H](O)CO)O4)[C@@H](O)[C@@H]([C@H](O)CO)O3)[C@@H](O)[C@@H]([C@H](O)CO)O2)[C@@H](OP(=O)([O-])[O-])[C@@H]1OC(=O)C[C@@H](*)O
- CMP [cytidine 5'-monophosphate(2−)]: CHEBI:60377; formula C9H12N3O8P, charge -2; SMILES Nc1ccn([C@@H]2O[C@H](COP(=O)([O-])[O-])[C@@H](O)[C@H]2O)c(=O)n1
- H(+) [hydron]: CHEBI:15378; formula H, charge 1; SMILES [H+]
Reaction SMILES (left to right): *[C@@H](O)CC(=O)N[C@H]1[C@H](OC[C@H]2O[C@H](OP(=O)([O-])[O-])[C@H](NC(=O)C[C@@H](*)O)[C@@H](OC(=O)C[C@@H](*)O)[C@@H]2O)O[C@H](CO[C@]2(C(=O)[O-])C[C@@H](O[C@]3(C(=O)[O-])C[C@@H](O)[C@@H](O)[C@@H]([C@H](O)CO)O3)[C@@H](O)[C@@H]([C@H](O)CO)O2)[C@@H](OP(=O)([O-])[O-])[C@@H]1OC(=O)C[C@@H](*)O.[H][C@]1([C@H](O)CO)O[C@](OP(=O)([O-])OC[C@H]2O[C@@H](N3C=CC(N)=NC3=O)[C@H](O)[C@@H]2O)(C(=O)[O-])C[C@@H](O)[C@H]1O>>*[C@@H](O)CC(=O)N[C@H]1[C@H](OC[C@H]2O[C@H](OP(=O)([O-])[O-])[C@H](NC(=O)C[C@@H](*)O)[C@@H](OC(=O)C[C@@H](*)O)[C@@H]2O)O[C@H](CO[C@]2(C(=O)[O-])C[C@@H](O[C@]3(C(=O)[O-])C[C@@H](O[C@]4(C(=O)[O-])C[C@@H](O)[C@@H](O)[C@@]([H])([C@H](O)CO)O4)[C@@H](O)[C@@]([H])([C@H](O)CO)O3)[C@@H](O)[C@@]([H])([C@H](O)CO)O2)[C@@H](OP(=O)([O-])[O-])[C@@H]1OC(=O)C[C@@H](*)O.NC1=NC(=O)N([C@@H]2O[C@H](COP(=O)([O-])[O-])[C@@H](O)[C@H]2O)C=C1.[H+]
Status: approved, chemically balanced.
General form of 1 reaction(s):
- alpha-Kdo-(2->4)-alpha-Kdo-(2->6)-lipid IVA (E. coli) + CMP-3-deoxy-beta-D-manno-octulosonate = alpha-Kdo-(2->4)-alpha-Kdo-(2->4)-alpha-Kdo-(2->6)-lipid IVA + CMP + H(+) (RHEA:46484)

Enzymes curated in Swiss-Prot (2 proteins, 2 organisms):
- Escherichia coli (strain K12): waaZ (P27241; curator inference; PMID:12591884)
- Salmonella typhimurium (strain LT2 / SGSC1412 / ATCC 700720): waaZ (P26473; by similarity)

Literature: PMID:7744029, PMID:10951204

Enzyme classification: EC 2.4.99.15, (Kdo)3-lipid IVA (2-4) 3-deoxy-D-manno-octulosonic acid transferase
Rhea entry RHEA:73831.
